MNXR185213: reaction in the MetaNetX namespace

Reaction: 2 L-alanine (MNXM1105732) + L-2-amino-4-methoxy-trans-but-3-enoic acid (MNXM818513) = L-alanyl-(2S,3E)-amino-4-methoxy-but-3-enoyl-L-alanine (MNXM818514) + 2 H2O (WATER)
Mass and charge balanced.
Compounds:
- L-alanine (MNXM1105732; chebi:57972), C3H7NO2, charge 0, SMILES C[C@H]([NH3+])C(=O)[O-]
- L-2-amino-4-methoxy-trans-but-3-enoic acid (MNXM818513; chebi:156361), C5H9NO3, charge 0, SMILES CO/C=C/[C@H](N)C(=O)O
- L-alanyl-(2S,3E)-amino-4-methoxy-but-3-enoyl-L-alanine (MNXM818514; metacycM:CPD-20106), C11H19N3O5, charge 0, SMILES CO/C=C/[C@H](NC(=O)[C@H](C)[NH3+])C(=O)N[C@@H](C)C(=O)[O-]
- H2O (WATER; mnx:WATER), H2O, charge 0, SMILES [H]O[H]

The same reaction in each source database:
- MetaCyc RXN-18810: L-alanyl-(2S,3E)-amino-4-methoxy-but-3-enoyl-L-alanine + 2 H2O => (2S,3E)-2-amino-4-methoxy-but-3-enoate + 2 L-alanine
- ModelSEED rxn43525: 2 H2O + L-alanyl-(2S,3E)-amino-4-methoxy-but-3-enoyl-L-alanine = 2 L-Alanine + (2S,3E)-2-amino-4-methoxy-but-3-enoate
